kcnk5b (ZFIN:ZDB-GENE-040426-1297)
Organism: Danio rerio
Type: Gene Ontology causal activity model

Annotated activities:
- kcnk5b acts causally upstream of or within regulation of membrane potential [PMID 24453984]
- kcnk5b acts causally upstream of or within fin development [PMID 24453984]
- kcnk5b acts causally upstream of or within fin morphogenesis [PMID 24173565]
- kcnk5b has outward rectifier potassium channel activity [PMID 24453984]